19-Oxotestosterone (cpd12693) in ModelSEED biochemistry

formula C19H26O3, charge 0, mass 302.0; SMILES C[C@]12CC[C@H]3[C@@H](CC=C4CC(=O)CC[C@@]43C=O)[C@@H]1CC[C@@H]2O; InChIKey GQEFFQBDSMIYOF-KOUJMVCDSA-N

Synonyms: (17beta)-17-hydroxy-3-oxoandrost-4-en-19-al; 19-aldehyde-testosterone; 19-oxo-testosterone

KEGG C05295; MetaCyc 19-OXO-TESTOSTERONE; ChEBI 75308

Formed in:
- 19-Hydroxytestosterone => 2 H+ + 19-Oxotestosterone (rxn06780)
- O2 + 19-Hydroxytestosterone + AH2 <=> 2 H2O + A + 19-Oxotestosterone (rxn11617)
- H2O + Formate + Estradiol + Oxidized flavoprotein <=> O2 + Reduced flavoprotein + 19-Oxotestosterone (rxn11975, EC 1.14.14.1)
- O2 + 19-Hydroxytestosterone + Reduced flavoprotein <=> 2 H2O + Oxidized flavoprotein + 19-Oxotestosterone (rxn12001, EC 1.14.14.1)
- O2 + 19-Hydroxytestosterone + Reduced-Flavoproteins <=> 2 H2O + H+ + 19-Oxotestosterone + Oxidized-Flavoproteins (rxn26978, EC 1.14.14.1)
- O2 + 19-Hydroxytestosterone + Reduced flavin <=> 2 H2O + H+ + Flavin + 19-Oxotestosterone (rxn43678)
- O2 + 19-Hydroxytestosterone + reduced [NADPH--hemoprotein reductase] <=> 2 H2O + H+ + 19-Oxotestosterone + oxidized [NADPH--hemoprotein reductase] (rxn50770)
Consumed in:
- 19-Oxotestosterone => Formate + Estradiol (rxn06311, EC 1.14.14.1)
- O2 + 19-Oxotestosterone + Reduced-Flavoproteins <=> H2O + Formate + 2 H+ + Estradiol + Oxidized-Flavoproteins (rxn26979, EC 1.14.14.1)
- O2 + 19-Oxotestosterone + Reduced flavin <=> H2O + Formate + 2 H+ + Estradiol + Flavin (rxn48501)
- O2 + 19-Oxotestosterone + reduced [NADPH--hemoprotein reductase] <=> H2O + Formate + 2 H+ + Estradiol + oxidized [NADPH--hemoprotein reductase] (rxn50771)